Pentagastrin
organism not stated, Comparative Toxicogenomics Database, MeSH D010418

Pentagastrin affects the expression of protein alternative form:
- POMC (PMID 18222546)

Interactions in context:
- Pentagastrin binds to and results in increased activity of CCKBR protein (PMID 10481831, 12073167, 18222546)

Effects on cell and tissue processes:
- Cannabinoids inhibits the reaction [Pentagastrin results in increased positive regulation of gastric acid secretion] (PMID 27261847)
- Pentagastrin results in increased positive regulation of gastric acid secretion (PMID 27261847)
